Text mining of the figure suggests these Homo sapiens genes: CDH1, SHANK3, RICTOR, APC

Caption: Regulatory mechanisms of δ-catenin associated with neural development and function. Co-localization and direct interaction of dynamin 2/NPRAP in neuroblastoma in vivo; NPRAP/δ-catenin is involved in synaptic junctions through its carboxy-terminal binding to the last PDZ structural domain of S-SCAM; Densin-180 co-localizes with δ-catenin/NPRAP; δ-catenin is transiently palmitoylated by DHHC5, and palmitoylation increases δ-catenin-adhesion protein interactions at the synapse; δ-catenin interacts directly with Shank3, which allows targeting of postsynaptic sites. Shank3 is an upstream node of the PI3K/AKT signaling pathway, and Rictor is a key regulatory and structural subunit of mTORC2 signaling. Downregulation of Rictor leads to altered expression of postsynaptic proteins such as GluR1 and ELKS; GSK-3β forms a complex with delta-catenin
Paper: Roles and regulation of δ-catenin in tumorigenesis and neuronal diseases. Yang Zhang, et al. Front Cell Dev Biol. 2025;13(NA). PMC11983503, F3
Pathway figure: Regulatory mechanisms of D-catenin associated with neural development and function
